MNXR168472: reaction in the MetaNetX namespace

Reaction: diphosphate (MNXM11) + 3-methylundecanoyl-CoA (MNXM145741) + AMP (MNXM728294) = 3-methylundecanoate (MNXM26001) + ATP (MNXM3) + CoA (MNXM727276)
Mass and charge balanced.

The same reaction in each source database:
- Rhea 44196: 3-methylundecanoate + ATP + CoA = 3-methylundecanoyl-CoA + AMP + diphosphate
